Text mining of the figure suggests these Homo sapiens genes: H1-0, H1-1, H1-2, H1-3, H1-4, H1-5, H1-6, H1-7, H1-8, H1-10, H2AB1, H2AJ, H2AZ2, H2AX, MACROH2A1, MACROH2A2, H2AZ1, H2AC1, H2AC6, H2AC7, H2AC12, H2AC14, H2AC21, H2AC20, H2AC25, H2BC1, H2BC3, H2BC5, H2BC9, H2BC11, H2BC12, H2BC13, H2BC14, H2BC15, H2BC17, H2BC18, H2BC19P, H2BC20P, H2BC21, H2BC26, H2BC12L, H2BW2, H2BW1, H3-4, H3-5, H4C7, RELA, SYT1, GORASP1, WNK1, CD40, ARHGEF7, ASCC1, H3P40

Caption: Schematic representation of the diverse roles of lysine acetylation in the activation of the nuclear factor (NF)-κB pathway. Lysine acetylations of the transcription factors as well as their co-activators play an important part in the duration of the response and the signaling output. Lysine acetylation status of the histones works in concert with acetylation status of the transcription factors to enable or disable transcription of specific genes. Crosstalk of acetylation with other PTMs is an important component in the NF-κB pathway. Abbreviations: HATs, histone acetyltransferases; HDACs, histone deacetylases.
Paper: Small molecule inhibitors of histone acetyltransferases and deacetylases are potential drugs for inflammatory diseases. Frank J. Dekker, et al. Drug Discov Today. ;16(11-12):504-511. PMC5218544, F1
Pathway figure: Schematic representation of the diverse roles of lysine acetylation in the activation of the nuclear factor (NF)KB pathway
